TRPM7 via calcineurin/NFAT pathway mediates metastasis and chemotherapeutic resistance in head and neck squamous cell carcinoma
TRPM7 via calcineurin/NFAT pathway mediates metastasis and chemotherapeutic resistance in head and neck squamous cell carcinoma. Tsung-Ming Chen, et al. Aging (Albany NY). 2022 Jun 30;14(12):5250-5270. PMC9271301, F6

Pictorial abstract showing the essential role of TRPM7 in the metastasis and chemoresistance of HNSCC cells; silencing TRPM7 suppressed several oncogenic signaling axes, leading to reduced migration, invasion, colony formation, and spheroid formation.
